Organism: Homo sapiens

Steps, following the curated links (steps without a link are placed after those that make their inputs):

Step 1. NEIL1 translocates to the nucleus
Inputs: NEIL1 [cytosol]
Outputs: NEIL1 [nucleoplasm]
NEIL1 localizes to the nucleus. The nuclear localization signal (NLS) is predicted to be located at positions 359-378 of NEIL1, but the mechanism of NEIL1 translocation from the cytosol to the nucleus has not been elucidated (Shinmura et al. 2015).
References, PMID: 26095805
Followed by: step 5, step 2, step 3, step 4

Step 2. NEIL1 recognizes and binds FapyA-dsDNA
Inputs: NEIL1 + FapyA-dsDNA
Outputs: NEIL1:FapyA-dsDNA
Takes place in: nucleoplasm
NEIL1 (endonuclease 8-like protein 1) recognizes and binds 4,6-diamino-5-formamidopyrimidine (FapyA), an imidazole ring-opened adenine derivative (Hazra et al. 2002). FapyA is formed during oxidative stress when hydroxyl radicals attack adenine, followed by one-electron reduction of the hydroxyl adduct radicals (Evans et al. 2004).
Where:
  NEIL1:FapyA-dsDNA = complex of NEIL1, FapyA-dsDNA
References, PMID: 11904416, 15341901
Leads on, in another pathway, to: NEIL1 cleaves FapyA from damaged DNA

Step 3. NEIL1 recognizes and binds DHU-dsDNA
Inputs: NEIL1 + DHU-dsDNA
Outputs: NEIL1:DHU-dsDNA
Takes place in: nucleoplasm
NEIL1 (endonuclease 8-like protein 1), an enzyme with dual DNA glycosylase and beta/delta lyase activity, recognizes and binds DNA damage in the form of dihydrouracil (DHU) (Hazra et al. 2002). 5,6-dihydrouracil is a form of DNA damage produced by ionizing radiation under anoxic conditions, so that cytosine is deaminated and C5-C6 double bond in the pyrimidine ring is saturated with hydrogen. 5,6-dihydrouracil mispairs with adenine, leading to G:C -> A:T transitions (Dizdaroglu et al. 1993).
Where:
  NEIL1:DHU-dsDNA = complex of NEIL1, DHU-dsDNA
References, PMID: 11904416, 8218289
Leads on, in another pathway, to: NEIL1 cleaves DHU from damaged DNA

Step 4. NEIL1 recognizes and binds FapyG-dsDNA
Inputs: NEIL1 + FapyG-dsDNA
Outputs: NEIL1:FapyG-dsDNA
Takes place in: nucleoplasm
NEIL1 (endonuclease 8-like protein 1) recognizes guanine derivative FapyG (Hazra et al. 2002). FapyG stands for 2,6-diamino-4-hydroxy-5-formamidopyrimidine, a ring-opened lesion that forms when hydroxyl radicals attack guanine, followed by one-electron reduction of the hydroxyl adduct radicals (Evans et al. 2004).
Where:
  NEIL1:FapyG-dsDNA = complex of NEIL1, FapyG-dsDNA
References, PMID: 11904416, 15341901
Leads on, in another pathway, to: NEIL1 cleaves FapyG from damaged DNA

Step 5. NEIL1 recognizes and binds thymine glycol
Inputs: NEIL1 + Tg-dsDNA
Outputs: NEIL1:Tg-dsDNA
Takes place in: nucleoplasm
A DNA glycosylase NEIL1 binds to thymin glycol (Tg) in damaged DNA (Zhu et al. 2016).
Where:
  NEIL1:Tg-dsDNA = complex of NEIL1, Tg-dsDNA
References, PMID: 27354518
Leads on, in another pathway, to: NEIL1 cleaves thymine glycol from damaged DNA

Step 6. MBD4 glycosylase mediated recognition and binding of a thymine opposite to a guanine at CpG sequences
Inputs: CpG(T:G)-dsDNA + MBD4
Outputs: MBD4:CpG(T:G)-dsDNA
Takes place in: nucleoplasm
MBD4 (MED1; methyl-CpG-binding domain protein 4) recognizes and binds thymine mispaired with guanine in CpG islands. G:T mispair is generated by oxidative deamination of 5-methylcytosine (Petronzelli et al. 2000). MBD4 contains two DNA binding domains: an N-terminal methyl-CpG binding domain (MBD) and a C-terminal mismatch-specific glycosylase domain (Wu et al. 2003). MBD4 catalytic domain uses a flipping mechanism to extrude the thymine from the helix and thereby detect G:T mispairs (Morera et al. 2012).
Where:
  MBD4:CpG(T:G)-dsDNA = complex of CpG(T:G)-dsDNA, MBD4
References, PMID: 10930409, 12456671, 22848106
Leads on, in another pathway, to: Cleavage of thymine by MBD4 glycosylase

Step 7. TDG glycosylase mediated recognition and binding of an ethenocytosine
Inputs: EtCYT-dsDNA + TDG
Outputs: TDG:EtCYT-dsDNA
Takes place in: nucleoplasm
TDG, a G/T mismatch-specific DNA glycosylase, recognizes and binds ethenocytosine paired with guanine. Ethenocytosine is an etheno-adduct of cytosine, generated by peroxidation of the cytosine ring (Hang et al. 1998).
Where:
  TDG:EtCYT-dsDNA = complex of EtCYT-dsDNA, TDG
References, PMID: 9811839
Leads on, in another pathway, to: Cleavage of ethenocytosine by TDG glycosylase

Step 8. NTHL1 glycosylase mediated recognition and binding of cytosine glycol
Inputs: NTHL1 + Cg-dsDNA
Outputs: NTHL1:Cg-dsDNA
Takes place in: nucleoplasm
NTHL1 (hNTH1; endonuclease III-like protein 1) recognizes and binds cytosine glycol (5,6-dihydroxycytosine), a product of DNA damaging cytosine oxidation (Dizdaroglu et al. 1999).
Where:
  NTHL1:Cg-dsDNA = complex of NTHL1, Cg-dsDNA
References, PMID: 9890904
Leads on, in another pathway, to: Cleavage of cytosine glycol by NTHL1 glycosylase

Step 9. TDG glycosylase mediated recognition and binding of an uracil opposite to a guanine
Inputs: TDG + (Ura:Gua)-dsDNA
Outputs: TDG:uracil complex
Takes place in: nucleoplasm
TDG, a G/T mismatch-specific thymine DNA glycosylase, recognizes and binds uracil mispaired with guanine. G:U mispairs occur after cytosine undergoes spontaneous deamination and converts to uracil (Neddermann and Jiricny 1993, Hashimoto et al. 2012).
Where:
  TDG:uracil complex = complex of TDG, (Ura:Gua)-dsDNA
References, PMID: 22962365, 8407958
Leads on, in another pathway, to: Cleavage of uracil by TDG glycosylase

Step 10. TDG glycosylase mediated recognition and binding of a thymine opposite to a guanine
Inputs: TDG + (T:G)-dsDNA
Outputs: TDG:(T:G)-dsDNA
Takes place in: nucleoplasm
TDG is a G/T mismatch-specific thymine DNA glycosylase that recognizes and binds thymine mispaired with guanine. G:T mispairs occur when 5-methylcytosine deaminates into thymine. Besides being mutagenic, conversion of 5-methylcytosine into thymine may also affect gene expression by changing the DNA methylation pattern. TDG shows a preference for G:T mispairs in CpG islands (Neddermann and Jiricny 1993, Neddermann et al. 1996). TDG ortholog knockout is embryonic lethal in mice, where it is implicated in protection of CpG islands from hypermethylation and active demethylation of tissue-specific developmentally and homornally regulated promoters and enhancers (Cortellino et al. 2011).
Where:
  TDG:(T:G)-dsDNA = complex of TDG, (T:G)-dsDNA
References, PMID: 8662714, 21722948, 8407958
Leads on, in another pathway, to: Cleavage of thymine by TDG glycosylase

Step 11. MBD4 glycosylase mediated recognition and binding of an uracil opposite to a guanine at CpG sequences
Inputs: MBD4 + CpG(U:G)-dsDNA
Outputs: MBD4:CpG(U:G)-dsDNA
Takes place in: nucleoplasm
MBD4 (MED1; methyl-CpG-binding domain protein 4) recognizes and binds uracil mispaired with guanine at non-methylated CpG islands. G:U mispairs are generated by oxidative deamination of cytosine (Petronzelli et al. 2000).
Where:
  MBD4:CpG(U:G)-dsDNA = complex of MBD4, CpG(U:G)-dsDNA
References, PMID: 11056019
Leads on, in another pathway, to: Cleavage of uracil by MBD4 glycosylase

Step 12. NTHL1 glycosylase mediated recognition and binding of formamidopyrimidine (FapyA)
Inputs: FapyA-dsDNA + NTHL1
Outputs: NTHL1:FapyA-dsDNA
Takes place in: nucleoplasm
NTHL1 (hNTH1; endonuclease III-like protein 1) recognizes and binds 4,6-diamino-5-formamidopyrimidine (FapyA), an imidazole ring-opened adenine derivative (Luna et al. 2000, Hu et al. 2005). FapyA is formed during oxidative stress when hydroxyl radicals attack adenine, followed by one-electron reduction of the hydroxyl adduct radicals (Evans et al. 2004).
Where:
  NTHL1:FapyA-dsDNA = complex of FapyG-dsDNA, NTHL1
References, PMID: 16221681, 15341901, 10882850
Leads on, in another pathway, to: Cleavage of formamidopyrimidine (FapyA) by NTHL1 glycosylase

Step 13. UNG glycosylase mediated recognition and binding of an uracil opposite to a guanine
Inputs: UNG-1 + (Ura:Gua)-dsDNA
Outputs: UNG-1:uracil complex
Takes place in: nucleoplasm
UNG, a uracil DNA glycosylase, recognizes DNA damage that converts cytosine to uracil through deamination, creating a U:G base pair. UNG also recognizes U:A base pairs created when dUMP is misincorporated during DNA synthesis. The UNG transcription isoform 2, labeled as UNG-1 and also known as UDG2, functions in the nucleus, while the UNG transcription isoform 1, which is not annotated here, functions in mitochondria (Parikh et al. 1998).
Where:
  UNG-1:uracil complex = complex of UNG-1, (Ura:Gua)-dsDNA
References, PMID: 9724657
Leads on, in another pathway, to: Cleavage of uracil by UNG glycosylase

Step 14. NEIL3 recognizes and binds to thymine glycol in telomeric DNA
Inputs: NEIL3 + Tg-Telomeric DNA:Shelterin
Outputs: NEIL3:Tg-Telomeric DNA:Shelterin
Takes place in: nucleoplasm
NEIL3 recognizes damaged thymine in the form of thymine glycol (Tg) in telomeric DNA (Zhou et al. 2013).
Where:
  Tg-Telomeric DNA:Shelterin = complex of Shelterin complex, Tg-Telomeric DNA, POT1, Nucleosome (H3.1t)
  Shelterin complex = complex of TINF2, ACD, TERF1 homodimer, POT1, 2 TERF2IP, TERF2 homodimer
  TERF1 homodimer = complex of 2 TERF1
  TERF2 homodimer = complex of 2 TERF2
  Tg-Telomeric DNA = complex of ligated C-strand Okazaki fragment, Tg-Telomeric G-strand
  Nucleosome (H3.1t) = complex of 2 HIST1H4 (H4C1), 2 Histone H2B, 2 HIST3H3 (H3-4), 2 Histone H2A
  Histone H2B = any of HIST1H2BK, HIST3H2BB, HIST1H2BA (H2BC1), HIST1H2BC (H2BC4), HIST1H2BD (H2BC5), HIST1H2BL, HIST1H2BN, HIST1H2BM, HIST1H2BB (H2BC3), HIST1H2BH (H2BC9), HIST1H2BO, HIST2H2BE, HIST1H2BJ, H2BFS (H2BC12L)
  Histone H2A = any of Histone H2A-Bbd (H2AB1), HIST1H2AB (H2AC4), HIST1H2AJ, HIST1H2AD (H2AC7), HIST1H2AC (H2AC6), HIST2H2AA3, HIST2H2AC, H2AFJ (H2AJ), H2AFV (H2AZ2), H2AFX (H2AX)
  NEIL3:Tg-Telomeric DNA:Shelterin = complex of NEIL3, Tg-Telomeric DNA:Shelterin
Leads on, in another pathway, to: NEIL3 cleaves thymine glycol from telomeric DNA

Step 15. UNG glycosylase mediated recognition and binding of a 5-hydroxyuracil opposite to a guanine
Inputs: UNG-1 + 5-OHU-dsDNA
Outputs: UNG-1:5-OHU-dsDNA
Takes place in: nucleoplasm
UNG, a uracil DNA glycosylase, recognizes 5-hydroxyuracil created by DNA damaging oxidation of cytosine (Dizdaroglu et al. 1996).
Where:
  UNG-1:5-OHU-dsDNA = complex of UNG-1, 5-OHU-dsDNA
References, PMID: 8602352
Leads on, in another pathway, to: Cleavage of 5-hydroxyluracil by UNG glycosylase

Step 16. NTHL1 glycosylase mediated recognition and binding of dihydrouracil
Inputs: DHU-dsDNA + NTHL1
Outputs: NTHL1:DHU-dsDNA
Takes place in: nucleoplasm
NTHL1 (hNTH1; endonuclease III-like protein 1) recognizes and binds dihydrouracil paired with guanine in the double strand DNA (Ikeda et al. 1998). 5,6-dihydrouracil is a form of DNA damage produced by ionizing radiation under anoxic conditions, so that cytosine is deaminated and C5-C6 double bond in the pyrimidine ring is saturated with hydrogen. 5,6-dihydrouracil mispairs with adenine, leading to G:C -> A:T transitions (Dizdaroglu et al. 1993).
Where:
  NTHL1:DHU-dsDNA = complex of DHU-dsDNA, NTHL1
References, PMID: 9705289, 8218289
Leads on, in another pathway, to: Cleavage of dihydrouracil by NTHL1 glycosylase

Step 17. NEIL2 recognizes and binds 5-OHU-dsDNA
Inputs: NEIL2 + 5-OHU-dsDNA
Outputs: NEIL2:5-OHU-dsDNA
Takes place in: nucleoplasm
NEIL2 (endonuclease 8-like protein 2), an enzyme with a dual DNA glysocylase and beta/delta lyase activity, recognizes 5-hydroxyuracil (5-OHU) created by DNA damaging oxidation of cytosine (Hazra et al. 2002).
Where:
  NEIL2:5-OHU-dsDNA = complex of NEIL2, 5-OHU-dsDNA
References, PMID: 12097317
Leads on, in another pathway, to: NEIL2 cleaves 5-OHU from damaged DNA

Step 18. NTHL1 glycosylase mediated recognition and binding of thymine glycol
Inputs: Tg-dsDNA + NTHL1
Outputs: NTHL1:Tg-dsDNA
Takes place in: nucleoplasm
NTHL1 (hNTH1; endonuclease III-like protein 1) is a human ortholog of E. coli DNA repair enzyme Nth1. NTHL1 recognizes and binds thymine glycol, generated by thymine oxidation (Ikeda et al. 1998, Dizdaroglu et al. 1999, Myabe et al. 2002).
Where:
  NTHL1:Tg-dsDNA = complex of Tg-dsDNA, NTHL1
References, PMID: 9705289, 9890904, 12140329
Leads on, in another pathway, to: Cleavage of thymine glycol by NTHL1 glycosylase

Step 19. OGG1 glycosylase mediated recognition and binding of a formamidopyrimidine (FapyG)
Inputs: FapyG-dsDNA + OGG1
Outputs: OGG1:FapyG-dsDNA
Takes place in: nucleoplasm
Besides recognizing 8-oxoguanine in the oxidation-damaged DNA, OGG1 also recognizes guanine derivative FapyG (Hu et al. 2005). FapyG stands for 2,6-diamino-4-hydroxy-5-formamidopyrimidine, a ring-opened lesion that forms when hydroxyl radicals attack guanine, followed by one-electron reduction of the hydroxyl adduct radicals (Evans et al. 2004).
Where:
  OGG1:FapyG-dsDNA = complex of FapyG-dsDNA, OGG1
References, PMID: 16221681, 15341901
Leads on, in another pathway, to: Excision of FapyG by OGG1 glycosylase

Step 20. SMUG1 glycosylase mediated recognition and binding of uracil in DNA
Inputs: SMUG1 + Ura-DNA
Outputs: SMUG1:Ura-DNA
Takes place in: nucleoplasm
SMUG1, a single-strand selective monofunctional uracil DNA glycosylase, recognizes and binds uracil residues in the DNA. SMUG1 shows a preference for single-strand DNA, although it also recognizes A:U and G:U pairs in double-strand DNA (Haushalter et al. 1999, Masaoka et al. 2003).
Where:
  Ura-DNA = any of Ura-ssDNA, (Ura:Gua)-dsDNA, (Ura:Ade)-dsDNA
  SMUG1:Ura-DNA = complex of SMUG1, Ura-DNA
References, PMID: 12718543, 10074426
Leads on, in another pathway, to: Cleavage of uracil by SMUG1 glycosylase

Step 21. NEIL3 recognizes and binds to thymine glycol
Inputs: NEIL3 + Tg-DNA
Outputs: NEIL3:Tg-DNA
Takes place in: nucleoplasm
NEIL3 recognizes oxidatively damaged thymine in the form of thymine glycol (Tg) in DNA, with a preference for single strand DNA (ssDNA) over double-strand DNA (dsDNA) (Liu et al. 2012, Zhou et al. 2013).
Where:
  Tg-DNA = any of Tg-dsDNA, Tg-ssDNA
  NEIL3:Tg-DNA = complex of NEIL3, Tg-DNA
References, PMID: 22569481, 23926102
Leads on, in another pathway, to: NEIL3 cleaves thymine glycol

Genes (41): ACD, H2AB1, H2AC14, H2AC18, H2AC20, H2AC4, H2AC6, H2AC7, H2AJ, H2AX, H2AZ2, H2BC1, H2BC11, H2BC12, H2BC12L, H2BC13, H2BC14, H2BC15, H2BC17, H2BC21, H2BC26, H2BC3, H2BC4, H2BC5, H2BC9, H3-4, H4C1, MBD4, NEIL1, NEIL2, NEIL3, NTHL1, OGG1, POT1, SMUG1, TDG, TERF1, TERF2, TERF2IP, TINF2, UNG

These steps make up the pathway: Recognition and association of DNA glycosylase with site containing an affected pyrimidine
Reactome R-HSA-110328; GO: depyrimidination (GO:0045008)

Part of: Depyrimidination

Base excision repair is initiated by a DNA glycosylase which first recognizes and removes a damaged or incorrect (e.g. mismatched) base (Sokhansanj et al. 2002).
References, PMID: 11937636